phlda3, pleckstrin homology-like domain, family A, member 3 (Danio rerio)
============================================================

Lipid-related gene in the LIPID MAPS Proteome Database (LMP011627). Gene ID 368779. UniProt Q8AW35.

Synonyms: zgc:92333; si:dz182n13.5
Alternate names: pleckstrin homology-like domain family A member 3; TDAG51/Ipl homolog 1
Function: p53/tp53-regulated repressor of Akt/akt1 signaling. Represses akt1 by preventing akt1-binding to membrane lipids, thereby inhibiting akt1 translocation to the cellular membrane and activation. Contributes to p53/tp53-dependent apoptosis by repressing akt1 activity. Its direct transcription regulation by p53/tp53 may explain how p53/tp53 can negatively regulate akt1. May act as a tumor suppressor (By similarity). {ECO:0000250}.
Similarity: Belongs to the PHLDA3 family. {ECO:0000305}.
Similarity: Contains 1 PH domain. {ECO:0000305}.
Subcellular Location: Cytoplasm {ECO:0000250}. Membrane {ECO:0000250}; Peripheral membrane protein {ECO:0000250}.
GO function: phosphatidylinositol-3,4,5-trisphosphate binding (ISS); phosphatidylinositol-3,4-bisphosphate binding (ISS); phosphatidylinositol-3,5-bisphosphate binding (ISS); phosphatidylinositol-3-phosphate binding (ISS); phosphatidylinositol-4,5-bisphosphate binding (ISS); phosphatidylinositol-5-phosphate binding (ISS)
GO process: intrinsic apoptotic signaling pathway in response to DNA damage by p53 class mediator (ISS); negative regulation of protein kinase B signaling (ISS); positive regulation of apoptotic process (ISS)
GO component: cytoplasm (IEA); plasma membrane (ISS)
Domains: Pleckstrin homology domain; Pleckstrin homology-like domain